ABHD14B (Homo sapiens): relations recorded in Comparative Toxicogenomics Database

ABHD14B is affected by 4,4'-sulfonyldiphenol [PMID 34186270]; Lactic Acid [PMID 30851411]; N(alpha)-methyl-L-tryptophan [PMID 31054353]; Resveratrol [PMID 23557933]; acrylamide [PMID 32763439]; aflatoxin B1 [PMID 19770486, 27153756]; all-trans-retinoic acid [PMID 33167477]; aristolochic acid A [PMID 33212167]; benzo[a]pyrene [PMID 20106945, 27901495]; bisphenol A [PMID 28279065, 32145629, 34186270]; butyric acid [PMID 34581912]; calycosin [PMID 24455688]; cisplatin [PMID 27392435]; copper(II) sulfate [PMID 19549813]; cyclosporin A [PMID 20106945, 25562108]; dicrotophos [PMID 28302478]; doxorubicin [PMID 29803840]; entinostat [PMID 27188386]; formaldehyde [PMID 23649840]; hydrogen peroxide [PMID 20044591]; ivermectin [PMID 32959892]; menadione [PMID 20044591]; niclosamide [PMID 36318118]; quercetin [PMID 21632981]; sunitinib [PMID 31533062].
ABHD14B is affected by valproic acid [PMID 29154799].